Retinoids
Mus musculus, Comparative Toxicogenomics Database, MeSH D012176

Interactions in context:
- RBP1 protein affects the abundance of Retinoids (PMID 16109390)
- RDH1 protein affects the metabolism of Retinoids (PMID 17435174)
- RDH12 protein affects the abundance of Retinoids (PMID 18048336)
- RDH12 protein mutant form affects the abundance of Retinoids (PMID 18048336)
- RDH12 protein mutant form results in increased abundance of Retinoids (PMID 18048336)
- retinylamine inhibits the reaction [RDH12 protein mutant form results in increased abundance of Retinoids] (PMID 18048336)
- RDH8 protein affects the abundance of Retinoids (PMID 18048336)
- RDH8 protein mutant form affects the abundance of Retinoids (PMID 18048336)
- RDH8 protein mutant form results in increased abundance of Retinoids (PMID 18048336)
- retinylamine inhibits the reaction [RDH8 protein mutant form results in increased abundance of Retinoids] (PMID 18048336)
- RDH9 protein results in increased metabolism of Retinoids (PMID 17270348)
